# Xylazine (USP/INN)
KEGG drug D08683
Also called: Chanazine (TN)

[Properties]
- Formula: C12H16N2S
- Exact mass: 220.1034
- Mol weight: 220.34

[Efficacy]
- Analgesic (veterinary), alpha2-Adrenergic receptor agonist

[Targets]
- ADRA2

[Pathways of the targets]
- Neuroactive ligand-receptor interaction (hsa04080)

[Class]
- Cardiovascular agent
- DG01456  Adrenergic receptor agonist
- DG01450  alpha-Adrenergic receptor agonist
- DG01449  alpha2-Adrenergic receptor agonist

[Classification]
- Drug groups > Cardiovascular agent > DG01456  Adrenergic receptor agonist > DG01450  alpha-Adrenergic receptor agonist > DG01449  alpha2-Adrenergic receptor agonist > DG01321  Xylazine
- Target-based classification of drugs > G Protein-coupled receptors > Rhodopsin family > Adrenaline > ADRA2

[Comment]
- veterinary medicine
- Chemical structure group: DG01321

[Cross-references]
- CAS: 7361-61-7
- PubChem: 96025366
- ChEBI: 92386
- LigandBox: D08683
- NIKKAJI: J8.925G
